SUF6 (SGD:S000006591)
GO-CAM causal activity model. Organism: Saccharomyces cerevisiae S288C.

Annotated activities:
- SUF6 acts in translational elongation [curator inference: PMID 9023104]
- SUF6 has triplet codon-amino acid adaptor activity [match to sequence model: PMID 9023104]
Other statements:
- SUF6 (located in cytosol) [curator inference: PMID 9023104]